MNXR191472: RXN-11254.c

Reaction: 4-coumaroyl-diketide + CoA = p-Coumaroyl-diketide-CoA
Not balanced or not checked.

The same reaction in each source database:
- ModelSEED rxn21580 (RXN-11254.c): p-Coumaroyl-diketide-CoA = CoA + (4E)-5-(4-hydroxyphenyl)-3-oxopent-4-enoic acid
